Tricarboxylic acid cycle in Burkholderia lata (strain ATCC 17760 / DSM 23089 / LMG 22485 / NCIMB 9086 / R18194 / 383)

Class: Carbohydrate metabolism

Sub-pathway: oxaloacetate from (S)-malate (quinone route)
Step 1 of 1: Probable malate:quinone oxidoreductase, gene mqo (Bcep18194_B2950), UniProt Q390Q5, EC 1.1.5.4
  (S)-malate + a quinone = a quinol + oxaloacetate [RHEA:46012]
  Cofactors: FAD
  Evidence for the pathway: by sequence model

Sub-pathway: succinate from succinyl-CoA (ligase route)
Step 1 of 1: Succinate--CoA ligase [ADP-forming] subunit beta, gene sucC (Bcep18194_A5976), UniProt Q39D96, EC 6.2.1.5
  succinyl-CoA + ADP + phosphate => succinate + ATP + CoA [RHEA:17661]
  succinyl-CoA + GDP + phosphate => GTP + succinate + CoA [RHEA:22120]
  Cofactors: Mg(2+)
  Function: Succinyl-CoA synthetase functions in the citric acid cycle (TCA), coupling the hydrolysis of succinyl-CoA to the synthesis of either ATP or GTP and thus represents the only step of substrate-level phosphorylation in the TCA. The beta subunit provides nucleotide specificity of the enzyme and binds the substrate succinate, while the binding sites for coenzyme A and phosphate are found in the alpha subunit.
  Evidence for the pathway: by sequence model
